MNXR151740: Carnitine fatty-acyl transferase

Reaction: (R)-carnitine (MNXM1105737) + Rtotalcoa c (MNXM4801) = CoA (MNXM727276) + Rtotal2crn c (MNXM727532)
Not balanced or not checked.

The same reaction in each source database:
- BiGG RTOTAL2CRNCPT1 (Carnitine fatty-acyl transferase): Coenzyme A + Rtotal2crn c = L-Carnitine + Rtotal2coa c
- BiGG RTOTAL2CRNCPT2 (R group transport into the mitochondria): L-Carnitine + Rtotal2coa c = Coenzyme A + Rtotal2crn c
